# probable transporter (PA3039)

Organism: Pseudomonas aeruginosa PAO1
Location: Cytoplasmic Membrane
General function: ammonium transmembrane transport, ammonium transport
Specific function: ammonium transmembrane transporter activity